Organism: Homo sapiens

Ligands in cell-cell communication lists:
- CXCL17 (C-X-C motif chemokine 17): listed by CellPhoneDB (via LIANA), CellTalkDB, NicheNet v2, connectomeDB2020; secreted ligand; PMID 25411203
- ADP: listed by MetaLinksDB; metabolite activation; score 800
- Adenosine triphosphate: listed by MetaLinksDB; metabolite activation; score 800
- Kynurenic acid: listed by MEBOCOST; metabolite receptor; PMID 22523636, 23123095, 30141532, 29414686, 16754668
- L-Tyrosine: listed by MEBOCOST; metabolite receptor; PMID 22523636
- LGALS3 (Galectin-3): listed by NicheNet v1; predicted
- LysoPA(0:0/18:1(9Z)): listed by MetaLinksDB; metabolite activation
- Uridine 5'-diphosphate: listed by MetaLinksDB; metabolite activation; score 800
- Uridine triphosphate: listed by MetaLinksDB; metabolite activation; score 800

Receptor: GPR35
Protein name: G protein-coupled receptor 35